Xanthine permease XanP (xanP, PA0352)

Organism: Pseudomonas aeruginosa PAO1
Location: Cell inner membrane; Multi-pass membrane protein
General function: Involved in transporter activity
Specific function: Specific, proton motive force-dependent high-affinity transporter for xanthine

Metabolites:
Adenine; Guanine; Hydrogen ion; Xanthine

Gene Ontology:
Component: cell part; membrane
Function: transporter activity
Process: establishment of localization; transmembrane transport; transport